Tryptophan metabolism in Escherichia coli SE11
Subsystem of iECSE_1348, a genome-scale metabolic model of Escherichia coli SE11. It holds 1 reaction and 1 gene.

1. Tryptophan transaminase (TRPTA), EC 2.6.1.27
   2-Oxoglutarate + L-Tryptophan <-> L-Glutamate + Indolepyruvate C11H8NO3  (cytosol)
   Genes: ECSE_4347
   Rhea 14095, 14094; KEGG R00684; MetaNetX MNXR104947